# Biotin synthesis protein BioC (bioC, b0777, UniProt P12999)

Organism: Escherichia coli K-12 MG1655
EC: 2.1.1.197
General function: Involved in biotin biosynthetic process
Specific function: BioC is involved in an early, but chemically unexplored, step in the conversion of pimelic acid to biotin

## Reactions
a malonyl-[acp] + S-adenosyl-L-methionine => S-Adenosylhomocysteine + a malonyl-[acp] methyl ester
S-Adenosylmethionine + Malonyl-CoA => S-Adenosylhomocysteine + malonyl-CoA methyl ester

## Metabolites
Malonyl-CoA; malonyl-CoA methyl ester; S-Adenosylhomocysteine; S-Adenosylmethionine

## Gene Ontology
Function: catalytic activity; methyltransferase activity; transferase activity; transferase activity, transferring one-carbon groups
Process: biotin biosynthetic process; biotin metabolic process; metabolic process; small molecule metabolic process; vitamin metabolic process; water-soluble vitamin metabolic process

## References
PMID 9278503, PMID 16738553, PMID 3058702